# Acvr2a+Tgfbr1
Organism: Mus musculus

Ligands in cell-cell communication lists:
- Gdf11 (Growth/differentiation factor 11): listed by LIANA mouse consensus
- Mstn (Growth/differentiation factor 8): listed by LIANA mouse consensus